bisphenol A (part 4 of 7)
Danio rerio, Comparative Toxicogenomics Database, MeSH C006780

- ppp4r2a, pptc7b, prdm10, prdm15, prdm16, prdm5, preb, prelid1a, prex2, prickle2b, prickle3, prkag2a, prkcba, prkcbb, prkcbp1l, prkcdb, prkchb, prkcq, prkd3, prkg1a, prkg1b, prodha, prom1a, proser1, prpf19, prpf38a, prpf38b, prpf6, prps1b, prrc1, prrg3, psd3l, psip1b, psma6b, psmb2, psmc1b, psmd1, psmd2, psme4a, pstpip2, ptbp1b, ptbp3, ptcd3, ptchd1, ptdss1b, ptgr1.1, ptgs1, pth3r, ptmaa, ptpdc1b, ptprc, ptprfb, ptprt, pum3, pus3, pvalb6, pxk, pyroxd2, qdpra, qkia, r3hcc1, rab11fip3, rab11fip4b, rab33a, rab35a, rab38b, rab3gap1, rab6ba, rab7a, rab8b, rabgap1, rabgap1l, rabgef1, rabl6a, rabl6b, rad21b, rad21l1, raf1a, ralgapa1, ralgapa2, rap1ab, rap1b, rap1gapa, rap1gap2b, rapgef1a, rapgef2b, rapgefl1, rarab, rarga, rarres3l, rars1, rassf2a, rassf2b, rbbp4, rbbp8, rbck1, rbfox3a, rbks, rbm11, rbm22, rbm27, rbm38, rbm46, rcan2, rcl1, rdh5, reck, recql, rerea, rfc5, rfx4, rgs7a, rhbdl1, rhoac, rhogb, rhpn1, ric1, rin1a, ripk2, ripk4, ripply1, rmnd5b, rnd1b, rnf114, rnf123, rnf128a, rnf14, rnf145b, rnf216, rnf34b, rnf44, rnpc3, robo3, robo4, rock2b, rom1b, ror2, rp1l1b, rpn2, rpp14, rps6ka4, rptor, rraga, rsu1, rtn1b, rufy1, rundc3b, rx1, rxfp1, rxrgb (PMID 30906313)
- rybpa, ryk, ryr1a, sacm1lb, samd10b, samd11, samm50l, sap30l, sar1b, sass6, sbf1, sbf2, sc:d189, scg5, schip1, sclt1, scly, scn12aa, scn1lab, scn4ab, scn5lab, scn8aa, scp2a, scyl1, sdc2, sdk1b, sec13, sec14l8, sec61a1b, secisbp2, selp, sema3aa, sema3fa, sema5a, sema5ba, sema6d, septin10, septin4b, septin8a, septin8b, serinc1, sesn3, sez6a, sf3b3, sfmbt1, sfmbt2, sfpq, sfxn1, sfxn5b, sgcd, sgcz, sgip1a, sgk2a, sgms2a, sgsm1a, sgta, sh2d3ca, sh3bp1, sh3bp2, sh3bp5b, sh3bp5la, sh3gl1a, sh3gl3a, shank1, shank3b, sharpin, shdb, shroom4, siah2l, sigmar1, skib, slc12a2, slc16a3b, slc16a9a, slc19a3a, slc1a1, slc1a3b, slc23a1, slc24a2b, slc25a14, slc25a1a, slc25a22b, slc25a24, slc25a29, slc25a33, slc25a47a, slc26a3.1, slc27a4, slc29a1a, slc2a11l, slc2a9l1, slc35f1, slc35f2l, slc37a4b, slc38a11, slc41a1, slc43a2b, slc4a10b, slc4a2b, slc4a8, slc5a1, slc60a1a, slc66a2, slc6a11a, slc6a1a, slc6a4b, slc6a7, slc7a1a, slc7a3a, slc8a1b, slc9a6b, slc9a8, slco1c1, slkb, smad3a, smad6b, smad7, smap2, smarca2, smarcc2, smc1al, smc5, smim29, smpd1, smpd3, smpx, sms, smyd4, snap25a, sncb, snn, snrnp200, snrpe, snx9b, sorbs2a, sorcs2, sort1a, sox13, sox5, sp4, spag9b, sparta, spata20, spire1a, spo11, spock1, spon2a, sppl3, spsb3b, spsb4a (PMID 30906313)
- sptbn1, sqstm1, src, srd5a2a, srgap2, srp68, srpra, srrm4, srsf3a, srsf6b, ssrp1a, ssu72, ssuh2rs1, st8sia4, stab1, stag2b, stard13b, stard7, stat6, stim1a, stim1b, stim2a, stimate, sting1, stk25a, stk33, stk39, stmn4, stoml3b, stox2a, stra6l, strbp, stt3a, stub1, stx3b, stxbp4, suclg2, suco, sugct, sulf2b, sumf1, supt20h, susd5, svep1, swt1, syk, syne1a, syne2a, synj1, synpo, syt2a, syt6a, syt7b, taar10, tada3l, taf1a, tafa4b, tagapb, tamalin, taok3a, tas1r1, tat, tbc1d10ab, tbc1d10b, tbc1d20, tbc1d23, tbc1d24, tbcd, tbck, tbl2, tbr1a, tbx15, tbx21, tbxas1, tcf7l2, tctn2, tdrkh, tead3a, tecpr1b, tekt1, ten1, tent4a, tepsin, terf2ip, tet3, tex264a, tfe3b, tfeb, tgfb5, tgfbr3, tgs1, thoc2, thoc7, thsd7aa, thtpa, thumpd2, thumpd3, tiam1a, tiam2a, timmdc1, tinagl1, tinf2, tjp1a, tlcd2, tle2a, tle2b, tln1, tlr3, tm6sf2b, tmcc1b, tmeff2a, tmem110l, tmem131, tmem135, tmem14cb, tmem164, tmem176l.3a, tmem198ab, tmem222a, tmem230b, tmem243b, tmem260, cdc50ab, tmem45b, tmem51a, tmem60, tmem63c, tmem88b, tmem94, tmod1, tmprss15, tmprss2, tmsb1, tmtc1, tmtc2a, tmtc2b, tnfaip8l1, tnfrsf1b, tnnc1a, tnni4b.1, tnnt3a, tnrc6c1, tns2a, tomm70, tp63, tp73, tpd52, tpd52l1, tpk1, tprg1 (PMID 30906313)
- tpst1l, tpte, trabd, traf3, traf4b, trappc11, trappc13, trappc8, trdn, trhde.2, trim105, trim37, trim3b, trim47, trim62.1, trioa, trmt112, trpc3, trpc5a, trpc5b, trpc7a, trpm1a, trpm4a, trps1, trpv4, tshz2, tsnax, tspan13a, tspan17, tspan7, ttc14, ttc27, ttc36, ttc41, ttll12, ttll3, ttyh1, ttyh3b, tusc3, tut1, txna, txnrd2.2, uba1, uba3, ube2d2l, ube2o, ubl3a, ubn1, ubr5, ubtd2, ucp3, ufm1, ufsp2, ugcg, uggt1, ulk4, umodl1, unc119b, unc5a, unc80, unm_sa1614, urp2, ush2a, usp10, usp22, usp25, usp4, usp43a, usp48, usp49, usp7, uspl1, usta, uvrag, vaspa, vav2, vcla, vegfba, vegfbb, vezf1a, vezf1b, vgll4a, vhl, vil1, vill, vmo1b, vmp1, vps11, vps13d, vps18, vps36, vps37a, vps50, vps51, vsig8b, vsnl1a, vta1, vwf, wasf3b, wdpcp, wdr18, wdr26b, wdr47b, wdr55, wdr83, wdr90, wfdc1, wfs1a, wnk2, wnk4b, wnt11, wnt5b, wnt7ba, wnt7bb, wrap53, wrap73, wscd1b, wscd2, wwc3, xkr6b, xpa, xrn2, yipf3, yju2b, yod1, ypel1, ypel2a, ywhag1, zbtb16a, zbtb46, zc3h14, zdhhc20b, zdhhc8b, zeb2a, zfr2, zfyve19, zgpat, zhx3b, zmiz1a, zmym4.1, zmynd8, znf185, znf318, znf395b, znf512, znf593, znf609b, znf704, znf711, znf740b (PMID 30906313)
- znf76, znhit3 (PMID 30906313)

Bisphenol A results in decreased methylation of intron:
- aars1, abca4a, abcc1, abcd3a, abhd17aa, abhd17c, abhd3, abi1b, acad11, acap3a, acbd5b, aclyb, acot17, acot9.2, acox1, acp2, acp5b, acsl3b, actr3b, adam23a, adamts17, adck5, adcy2b, adcyap1r1a, add2, adgre14, adgrf3b, adgrg6, adgrl1a, adgrl2a, adm2a, afg1lb, aggf1, agpat2, agtr1b, ahcyl1, aifm2, aifm5, akap6, aldoaa, aldob, alg14, alk, als2a, als2b, ambra1a, ampd2a, angpt4, ank2a, ankha, ankhb, ankrd13a, ankrd2, ankrd33ba, ankrd45, antxr2b, anxa13l, anxa1d, aopep, ap1m3, ap2m1a, apaf1, apba2b, aplp2, apobb.2, aqp9b, arfgef1, arhgap23a, arhgap4a, arhgef10la, arhgef12a, arhgef18b, arhgef7a, arid3b, arih1, arl10, arl15b, arl3l1, arl6ip6, armc1, armc3, arnt2, arpc1b, arrb2a, arsh, arsia, asap1a, asap1b, ash1l, asic2, asic4b, aspg, astn1, atad5b, atat1, atf6, atf7b, atic, atosa, atp10a, atp11a, atp1a3a, atp1b2a, atp2a3, atp2b1a, atp5f1e, atp6ap1lb, atp6v0a1b, atp6v1aa, atp7b, atp8a1, atp8a2, atp9a, atxn7, atxn7l2b, auts2a, axin1, b3glctb, b3gnt2b, b3gnt5a, babam2, baiap2a, baiap2l1a, baiap2l2a, baz2a, baz2ba, bbs7, bcat2, bcl6aa, bcl9, bcl9l, bcor, becn1, bgnb, bicc1a, birc6, bmp1a, bmp5, bmp6, bmp7b, bmpr1aa, bmpr1ba, bmpr2a, bnip3lb, boc, bod1, bop1, brf1a, brf1b, brinp2 (PMID 30906313)
- brinp3b, brip1, bsnb, abtb3a, btf3l4, c1ql4b, c2cd2, c8g, ca10b, ca16b, ca5a, ca9, cab39l1, cables1, cables2a, cacna1c, cacna1fb, cacna1ha, cacna1hb, cacna1sa, cacna2d2a, cacnb2b, cacng3b, cacng7b, cadm2a, cadpsa, cadpsb, camk1gb, camk2d2, camta1a, capn1b, capn3b, carmil3, casc3, caska, casp20, casp6b.1, cast, cavin2a, cavin4a, cbln4, zng1a, ccdc146, ccdc157, ccdc18, ccdc191, ccdc30, ccdc50a, ccdc6a, ccdc82, ccdc83, ccdc85a, ccdc85ca, ccdc88b, ccm2l, ccna2, ccnd2a, ccnt1, ccser1, cd109, cd209, cd247l, cd2ap, cdc14aa, cdc23, cdc40, cdc42, cdc42l2, cdh10a, cdh12a, cdh18a, cdh4, cdh7a, cdhr5-rs, cdk8, cdkn2, cdr2l, cdv3, celf1, celf3b, celf5a, cenpp, cenps, cep112, CEP170B, cep63, cep89, cers2b, cfap100, cfap161, cfap99, cfdp1, cfp, chd1l, chd2, chd3, chd5, chd6, chgb, chl1a, chl1b, chm, chmp4c, chmp7, chrd, chst11, ciao2b, cica, clcn2c, clcn3, clcn7, cldn19, cldn7b, cln6a, clptm1l, clstn1, cltca, clul1, clybl, cnbd1, cngb3.1, cnksr2a, cnnm1, cnot2, cnpy3, cnsta, cntn3a.2, cntn4, cntnap2a, col11a1a, col12a1a, col12a1b, col16a1, col1a1a, col4a5, col5a1, col5a3a, col7a1, col7a1l, colec12, COLGALT1, copa, cope, coq6, coro1a, coro2ba, coro6, cpa2, cpa5, cpa6 (PMID 30906313)
- cpeb4b, cpne3, cpne4b, cpne5a, cpne8, cpsf1, cpsf3, cpt1a2b, crbn, crcp, creb3l1, creb5a, crebrf, crfb15, CRFB16, crhb, crhr1, crispld1a, crnkl1, crocc2, crtac1b, cry-dash, csf2rb, csmd3b, cspg5b, cspp1a, cspp1b, csrp1a, ctc1, ctdp1, ctdspl3, ctdspla, ctnnbip1, ctnnd2a, ctnnd2b, cubn, cul1b, cul2, cwc22, cxxc5a, cyb561, cyth3b, czib, daam1b, dacha, dachb, dachd, dagla, dars2, daw1, dbn1, dcaf6, dclk1a, dcp2, dcun1d1, dcxr, ddhd2, ddr2b, ddx20, ddx4, deptor, desmb, dgkza, diaph3, dip2a, dip2bb, dipk1aa, dipk1c, dis3l2, dlec1, dlg1a, dlg2, dlgap1a, dlgap1b, dlgap2a, dnah12, dnah2, dnah3, dnajb6a, dnajc5ab, dnajc5b, dnm2a, dnmt3aa, dnmt3bb.1, dnpep, dock6, dock9b, dok4, dok6, dpp6a, dpyda, dpysl2b, draxina, drd2b, drd3, dtna, dtnbp1b, dus1l, dusp22a, dync2h1, dync2i1, dyrk2, dytn, e2f3, ebf1b, ece2a, eci2, ecscr, ect2, eef1b2, eef1db, eef1e1, eef2kmt, eef2l2, eeig1b, eepd1, efhc1, efhc2, efl1, efnb2b, efnb3a, efr3a, efr3bb, egfl7, ehbp1, eif1axb, eif3eb, eif4a2, eif4ba, eif4enif1, ek1, elf2b, ell, elnb, eloca, elovl1a, elovl2, elovl5, eml3, eml6, enah, enkur, eno1b, enox2, enpp1, entpd4, entpd5b, epha2a, ephb3a, ephx4 (PMID 30906313)
- eps8l2, erc1b, erc2, erf, ergic1, esr2a, esyt2a, esyt2b, etf1a, eva1ab, exoc4, ext1b, eya1, ezh2, ezrb, f2, eeig2b, fam117aa, fam135b, fam171a2a, fam174b, fam199x, fam20a, fam20cb, fam20cl, cyribb, fam50a, fancb, fars2, farsb, fastk, fastkd1, fat1b, fbln2, fbxo44.1, fen1, fev, fgd4a, fgd5a, fgf11a, fgf11b, fgf12b, fgf14, fgfr1a, fhip1b, fkbp9, flna, flrt1b, flt1, flt3, fmnl1a, fmnl3, fn1b, fndc3bb, foxk1, foxp1a, foxp3a, foxp4, frem2a, frmpd3, fryl, fsd1, fstl5, ftr01, fubp1, furinb, fut8a, fut8b, fzr1b, gabbr1b, gabbr2, gabra1, gabra3, gabrb4, gabrg2, gabrr2a, gadd45ab, galnt11, galnt18a, gap43, gapvd1, gas7a, gata2b, gcgra, gck, gdap1, gdf11, gdf6b, gfus.3, gig2k, gigyf1b, gipc2, gkap1, gli3, glmnb, glra2, glsl, gna14a, gnai3, gnal, gnao1b, gnat2, gnrhr1, golm2, gpbp1l1, gpcpd1, gpd2, gphb5, gpm6ab, gpr12, gpr143, gpr161b, gramd1ba, grapa, grb10a, grb7, gria4b, grid2, grid2ipb, grifin, grik2, grin2ab, grin2ca, grin3bb, grinaa, grip1, grk4, grk6, grm1a, grnb, grpel1, gse1b, gsg1l, gsk3ba, gspt1l, gtf2f1, gtf2h4, gulp1b, gxylt2, gyg1b, gzm3.2, hadhb, hdac11, hdac5, hdac7b, heatr5b, heatr6, heca, hectd1, helz2a (PMID 30906313)
- hhipl2, hibadha, hip1rb, hk2, hltf, hmcn1, hmgcll1, hnf4g, hnrnph1l, hoga1, homer3b, hoxb3a, hoxb8a, hpse2, hs2st1b, hs3st4, hsd11b2, hspa4l, htr2aa, htr5aa, htr6, iars2, ibtk, ical1, ifi27.4, ift172, igf2bp1, igfbp5a, igfbp6a, igsf11, igsf21a, igsf8, igsf9a, iho1, ikbke, ikzf2, ikzf5, il12bb, il12rb2l, il1rapl1a, il1rapl2, ildr2b, impact, impdh2, inhbaa, ino80db, inpp4b, inpp5d, insra, insrb, insyn1, ints1, ints3, ints7, ints8, ints9, ip6k2b, ipo13b, ipo4, iqch, iqsec1b, iqsec2b, irf1a, irx4b, itcha, itchb, itfg1, itga3a, itgb7, itgb8, itpk1a, itpk1b, itpr1a, iws1, jag2a, jag2b, jam3b, jarid2b, jph1a, jph1b, jpt1a, kalrna, kansl3, kat2a, kaznb, kcna7, kcnab2a, kcnb1, kcnb2a, kcnc4, kcnd3, kcng1, kcng2, kcnh5a, kcnh7a, kcnh8, kcnj19a, kcnj19b, kcnj3b, kcnk18, kcnq2a, kcnq5a, kctd16b, kctd5a, kctd9b, kdm3b, kdm5bb, kdm5c, kdm6a, kdm6ba, kif13bb, kif1aa, kif20a, kif20ba, KIF3C, kifap3a, klf4, klf5l, klf7a, klhdc8b, klhl12, klhl23, klhl30, klhl6, kmt2ca, kpna1, ksr1b, l2hgdh, l3hypdh, lamb1b, lamb2, lamc1, lamc3, lamp1b, lamtor5, large2, lars1b, layna, laynb, ldlrap1a, lgr4, lhcgr, lima1a, limk1b, lims1, lin28b, lipca, lipia, lipib, llgl1 (PMID 30906313)
- lmx1a, lnx2b, loxl2a, loxl4, lpp, lratb.2, lrfn1, LOC797812, lrp1ab, lrp3, lrrc1, lrrc23, lrrc45, lrrc4ba, lrrc7, lrrcc1, lrrfip2, lss, ltbp1, luc7l, lurap1, luzp1, lyrm4a, lztfl1, macrod1, macrod2, mad1l1, madd, mafga, magi1b, magi2a, mak, mak16, man1a1, maoa, map3k22, map4k3a, map4k3b, map4k5, map7d2b, mapk14a, mapk15, mapk8ip3, mapkapk2a, mapkbp1, marchf6, mark2b, mark3b, marveld3, mast2, mastl, matn1, mbnl1, mc5ra, mcc, mcf2l2, mcm6, mcmdc2, mcoln3b, mdh2, mea1, mecr, med1, med25, megf10, megf6b, meis1a, meis1b, met, metap2a, mettl1, mettl2a, mfn2, mia3, mical1, mical2a, miga1, miga2, minpp1a, mitfb, mlf1, mlip, mllt10, mlycd, mmp15b, mmp20a, mnat1, mocs3, mospd2, moxd1, mpg, mpp1, mpp2a, mpp3a, mpp7a, mppe1, mrc1a, mrc2, mrpl35, mrpl37, mrps16, mrps5, mrps9, mrrf, mrtfaa, msh4, MSI1, msrb1a, msrb3, mtch2, mtf2, mtmr12, mtmr1a, mtnr1aa, mtor, mtrr, mul2, mxb, mxd1, mxra5b, mybpc1, mybphb, mycbp2, myh9b, mylipa, myo10l1, myo15aa, myo1g, myo7bb, myripb, n4bp2, naa20, nags, nalcn, nbas, nbeal2, ncalda, ncam1a, ncam2b, ncapd2, ncbp3, ncoa1, ncoa2, ncoa3, ndfip2, ndrg3b, ndst1b, ndufb4, ndufs1, ndufs8b (PMID 30906313)
- ndufv1, nelfe, neto1l, neurl4, nexmifb, nfasca, nfat5b, nfatc2a, nfixa, ngdn, nhsb, nhsl1b, nif3l1, ninl, nkain2, nkain4, nlgn1, nlgn2b, nlgn3a, nlgn4xb, nlk1, nme7, nmnat2, nmt1a, nol4lb, nomo, nop16, nos2a, notum2, nox5, nphp3, npr1a, nr3c2, nr5a1b, nr5a5, nrbp2a, nrf1, nrg2a, nrg3b, nrp2a, nrxn1b, nrxn2a, nsd1b, nsd3, nsg2, nsrp1, nsun2, nsun4, ntm, ntn1a, ntng1a, ntrk3b, nudcd1, nudt14, nup188, nup37, nup98, nyap2b, ofcc1, oip5-as1, oit3, olfcx1, olfm1b, olfm2a, olfml2ba, osbpl3a, ostm1, otog, otol1a, otud3, otud5a, ovol1b, oxsr1b, p3h2, p3h3, p4ha2, p4hb, pacs1a, pafah1b1b, palld, pan3, paox1, papolg, pard3ba, pard6gb, patj, pax10, pax2a, pax7b, paxip1, pbx3b, pcca, pcdh10a, pcdh15a, pcdh1g1, pcdh1g11, pcdh1g2, pcdh1g3, pcdh1g9, pcdh1g5, pcdh2a22, pcdh2a27, pcdh2a28, pcdh2a32, pcdh2a33, pcdh2a34, pcdh2a36, pcdh2a39, pcdh2a8, pcdh2a29, pcdh2g13, pck2, pcolce2a, pcolce2b, pcsk5b, pcyox1l, pcyt1aa, pcyt1bb, pdcd6, pde4ba, pde4cb, pde7a, pde8b, pdha1b, pdxdc1, pdzrn3b, pebp4, pelp1, per1a, perp, pex16, pex7, pfdn6, pfkmb, pfn2a, pgap2, phactr1, phactr3a, phf12a, phf2, phf3, phf6, phka1b, phox2bb, pi15a, pias1a, picalmb, pign, pigt, pik3r5 (PMID 30906313)
- pik3r6a, pimr63, pip4k2cb, pithd1, pkhd1l1.1, pkp4, pla2g6, plac8l1, plcd1a, plcd3b, plcd4a, plch1, pld1a, pld3, pleca, plekha1b, plekhd1, plekhg4, plekhg5b, plk3, plod2, plpp1a, plppr5b, plrdgb, pls1, plxdc2b, plxna1a, plxna4, plxnb1a, plxnb1b, pnkd, pnocb, pnpla3, pof1b, poglut2, pola1, polrmt, porb, pou1f1, pou6f1, pou6f2, ppfia4, ppil1, ppl, ppm1ab, ppm1la, ppp1r13bb, ppp1r1b, ppp1r21, ppp1r35, ppp1r9ba, ppp2r2bb, ppp2r2cb, ppp2r5a, ppp2r5cb, ppp2r5d, ppp2r5ea, ppp3ca, ppp3ccb, pqbp1, prelp, prex2, prg4b, prickle2b, prim1, prkcbb, prkcbp1l, prkcda, prkd3, prkn, prnpb, prokr1b, prom1a, prox1a, prpf39, prpf40a, prpf4bb, prr12b, prrc2a, prrx1b, prtfdc1a, psd3l, psip1b, psmb6, psmc3ip, psme1, pstpip1a, ptcd1, ptena, ptgfr, ptgis, pth2ra, pth2rb, ptk2bb, ptk7a, ptpdc1a, ptpn11b, ptpn4a, ptprh, ptprn2, ptprq, ptprua, pttg1ipa, pvalb6, pxdc1b, pygb, pygl, pygma, pyroxd2, qpctlb, qtrt2, r3hdm1, rab11fip4a, rab23, rab24, rab3ip, rab40c, rab5b, rab6ba, rabl3, rad18, radil, ralgapa2, ralgapb, ralgps2, rap1ab, rap1gap2b, rapgef3, rapgefl1, rarab, rars1, rasa1a, rasal2, rasgrp2, rassf2b, rbfox1, rbks, rbm10, rbm22, rbm24a, rbms2b, rc3h1b, rca2.1, rcbtb2, rd3, rdh1, rdh10b, rdh12l, rdh8a, rec8b (PMID 30906313)
- reep1, reep3b, relch, rem2, rereb, retreg3, rfng, rft1, rftn1a, rgs20, rgs9a, rhbdf1a, rhbdl3, rhoac, rhobtb1, rims4, rin3, ripor2, rit1, rlf, rnf11b, rnf14, rnf19a, rnf20, rnf216, rnmt, rock2b, ror1, rpf1, rpl3, rpl7, rps21, rps6ka1, rps6ka2, rps6ka3b, rps6kal, rptor, rrbp1a, rreb1a, rsu1, rtel1, rtkn2, rtn1b, rtn4r, rttn, rxrgb, rybpa, ryk, ryr1a, ryr3, s100z, s1pr2, sacm1la, samd10b, saraf, sardh, sbspon, scarf2, scd, scml4, scn1lab, scn2b, scn5lab, scp2a, scp2b, scube1, scube3, sdad1, sde2, sdhaf3, sdk1a, sdk1b, sec22ba, sec61a1a, selenot1b, sema3g, sema3gb, sema4ab, sema4ba, sema4c, sema5a, senp2, senp5, septin12, septin4a, septin7a, septin9b, serpinf1, serpinf2a, serpinh2, sez6a, sf3a3, sfmbt1, sfxn5a, sgcd, sgcz, sgip1a, sgms2b, sh3bgr, sh3gl3b, sh3pxd2ab, sh3rf2, shank1, shc3, SHISA2, shisa8b, shroom2a, siah2l, sidt2, sim1a, six1b, ska2, skic2, skila, skor1a, slc13a2, slc13a5a, slc15a1b, slc15a4, slc16a4, slc16a6b, slc16a7, slc17a9b, slc18a2, slc19a1, slc1a7a, slc67a1, slc24a3, slc24a4b, slc25a13, slc25a1b, slc25a21, slc25a24l, slc25a37, slc29a4a, slc2a2, slc35b1, slc35b2, slc35b3, slc35d1b, slc35h1, slc38a5a, slc39a6, slc39a9, slc47a2.2, slc48a1b, slc49a4, slc4a10a, slc4a2a, slc66a2 (PMID 30906313)
- slc6a14, slc6a22.1, slc6a7, slc71a1-2, slc8a1b, slc9a3.2, slc9a7, slco2b1, slit1a, slitrk6, smad4a, smap1, smarca4a, smarcc1b, smarcd3a, smcr8b, smg1, smg7, smpd2b, smpdl3a, smurf1, smurf2, snap25a, sned1, snn, snrnp27, snrnp70, snx27a, snx3, snx7, socs3b, sorcs2, sorcs3b, sort1b, soul5, sox6, sp100.1, sp3b, sp7, spag1a, spag6, spata13, spire1a, spns3, spock1, spryd3, sptbn1, src, srd5a1, srgap1b, srgap2, srpk1a, srrm2, ssh2b, ssr2, ssrp1a, st13, st14a, st3gal8, st6galnac3, st6galnac5a, stac, stag1a, stat5a, stat5b, stau2, steap2, stim1b, stk24b, stmn4, stox2a, strada, stx1b, stx8, stxbp5a, suclg2, sugct, sulf1, sulf2b, sult1st9, supt3h, supt6h, supt7l, svilc, swt1, syn2b, syne1a, syne1b, syne2a, syngr1a, syngr3a, synprb, sypa, syt11a, syt13, syt17, syt3, syt5b, syt9b, sytl5, tacc1, taf4, taf4b, tagln3b, tanc1a, tanc2a, taok2a, tap1, TARDBP, tbc1d8b, tbca, tbl1xr1a, tbl1xr1b, tcirg1b, tdrd6a, tead1a, tent5ab, terf1, tesk2, tex2, tex9, tfb1m, tfip11, tgfa, tgfbr3, th2, thoc7, tiam2a, tjap1, tjp1a, tlcd1, tlcd3bb, tle3b, tln1, tln2a, tm9sf1, tmcc3, tmco4, tmeff2b, tmem108, tmem121aa, tmem125b, tmem132e, tmem147, tmem170b, tmem198ab, tmem235b, tmem256, tmem26a, tmem33 (PMID 30906313)
- tmem72, tmf1, tmie, tmprss15, tmtops3b, tnfaip3, tnfrsf18, tnika, tnn, tnnt2a, tnr, tnrc18, tnrc6c1, tns1a, tns1b, tns2a, top3b, topbp1, tox2, tp53bp2b, tpd52l2b, tpk1, tprb, tram1, trappc8, trarg1b, trdmt1, treh, trim35-31, trim55b, trim67, trioa, trip10a, trit1, trmt10c, trmt1l, trpa1a, trpa1b, trpc1, trpc5a, trps1, trub2, tshz1, tshz2, tspan33b, tspan3a, tspan4b, tspan5a, tspan5b, ttc23, ttc27, ttc4, ttk, ttyh2, ttyh3a, txndc5, u2af2b, u2surp, ubald1b, ubap2l, ube2d1a, ube2ia, ube2wb, ube4b, ubr2, ubr3, ubr7, ubtd2, ubtfl, uckl1b, ugt5f1, umad1, umodl1, unc119b, unc5a, unc80, unkl, usf1l, usf2, usf3, usp1, usp10, usp12a, usp19, usp43a, usp45, usp9, vapb, vars1, vash2, vasna, vaspb, vim, vipr1b, vps36, vps41, vps50, vsnl1a, vwa5b2, waplb, wasf3b, wdpcp, wdr20b, wdr41, wdr43, wdr48b, wdr55, wdsub1, whrnb, wif1, wipi2, wnt4, wnt5b, wnt7aa, wnt7bb, wrn, wt1a, wwc3, xab2, xkr8.3, xpnpep3, xpo7, xpr1b, xrn2, xylt1, ythdf1, yy1b, zbtb12.1, zbtb16a, zbtb46, zbtb47b, zc3h7bb, zdhhc5a, zeb1a, zfand2a, zfhx3b, zfhx4, zfpm2b, zfx, zfyve26, zfyve28, zic2a, zic5, znf1015, znf148, znf219, znf346, znf410, znf438, znf451 (PMID 30906313)
- znf516, znf536, znf576.2, znf710b, znf821, znfx1, zswim5, zte38 (PMID 30906313)

Bisphenol A results in increased methylation of promoter:
- abca1b, abcg2b, acap2b, acin1b, acsl1a, actn3a, adgrg2a, adra1ab, aglb, agxta, alox5ap, alpi.1, and3, angptl2a, ank3a, ankib1a, ankrd13d, ankrd37, ano11, ap4m1, apba1b, apbb1, arhgef10, arid5b, arl2, arl3b, arpc4l, arpp19b, arrb2a, arrdc2, asic1a, atf7b, atp11c, atp5f1b, avpr1aa, b2m, bada, bgnb, bloc1s1, bmi1a, brd8b, bscl2, btaf1, c1ql3a, c4, ca2, cacna1hb, cacnb3b, cacng3a, calcoco1a, calm3b, camsap1a, cbx1b, ccdc126, ccdc25, ccdc6a, ccl38.1, cdk11b, cep350, cetn2, cfap100, cfap97, chmp3, chrna2b, chrnb1, clasp2, clcn5a, cldn5a, cltb, clu, cmlc1, cmtr1, cnih2, cnpy4, cntn3a.2, cntnap5b, col1a2, col7a1, col8a1b, cplx4b, cpne9, crebbpa, crppa, csf1ra, ctdsp2, ctxn3, cuedc1a, cux1a, cygb2, dact3a, dand5, depdc5, dhcr7, dhrs4, dido1, disp1, dlx6a, dmd, dnajb13, dnajc19, dnajc5ab, dnd1, dpt, drd1b, dre-mir-99-2, dvl3a, edf1, edn3b, edrf1, efs, egr1, ehbp1, ehbp1l1b, ehd1b, eif2s3, emb, en1b, endou, endou2, eogt, erich1, esco1, esco2, esrra, eva1bb, evi5b, evlb, fam114a2, fam133b, fam221a, fam3a, fam89b, fam8a1a, fat1a, fbxl18, fgb, fgf13b, fgf18a, fgf18b, fgfbp3, fhl1b, foxp4, frmd5b, frmpd4, fryb, ftr54, fuca1.1, gabra6b, gabrr3a, gba2 (PMID 30906313)
- gdpd5a, gfus.1, ghrh, gid8b, gja13.1, gls2b, glyctk, gmpr2, golga2, gorab, gpr17, grhpra, grin2ca, grm5a, grnb, guf1, haus3, hbegfb, hdac12, hdhd3, herc2, hipk1a, hist2h2l, hnrnpm, hoxc13a, hoxc8a, hsp90ab1, hspa8, hspa9, htr7a, igf2bp1, ilk, immt, ing3, ints2, ip6k2b, irak1, itgae.2, itpr1b, jph2, kbtbd8, kcnip1b, kcnj12a, kctd12b, kdm6ba, kdm7ab, kif14, kl, kpna7, krit1, krt222, ksr1a, kynu, ldhba, lgals2b, loxl3a, loxl4, lrig1, lrrc14b, fbxl9, lrrc45, lrrc59, lta, map1lc3a, map2k4b, mapk7, mex3b, mia3, mir26a-3, mir454b, mir730, mitfa, mkln1, mob3c, mocs3, morn2, meioc, mpeg1.1, msantd2, mst1ra, mthfd1l, mtmr7b, mtus1b, nat16, ncanb, ndufab1a, nipsnap1, nlrc7, npy2rl, nrf1, nrn1lb, nrp2a, nsd1a, nsdhl, nudt3a, nup58, opn1sw2, opn7d, or42a8, or42a9, or42d3, or42e2, orc1, otub1b, pax7b, paxx, pcdh18a, pcdh1g11, pcdh1g9, pcdh2a33, pcxa, pdlim3a, pdlim7, pgrmc1, phf11, phtf1, pimr60, pitpnab, plcg1, plekhb2, plk1, pmelb, podxl, ponzr10, pop7, pora, postna, pou2f1b, ppm1ab, ppm1bb, ppm1e, ppp2r3b, ppp2r5b, ppp3cb, prdm15, prelid1a, prickle2b, prkcba, prodha, prps1b, prrc1, prxl2b, ptchd1, ptgr1.1, ptk2bb, ptpn11b, ptprc, pum3, pus3, pvalb7 (PMID 30906313)
- pycr3, qpct, rab11fip4a, rab7a, rabepk, rabgef1, rad51ap1, ran, rapgef2b, rasd3, rbck1, rbm22, rbm28, rbm38, rdh5, rfc3, rhoj, ripply1, rlf, rmnd5b, rnf44, rnf8, rock2b, rpl31, rpp14, rps11b, rrp9, rxfp2a, samsn1b, sap130a, scn4ab, scocb, scp2b, sdk1b, sec61a1b, sema6d, septin9a, serinc1, sf3b3, sfxn2, sgms2a, sgtb, sh2d1aa, slc16a3b, slc16a9a, slc18a3a, slc25a22b, slc25a26, slc25a29, slc2a11a, slc2a11l, slc35f2l, slc47a1, slc9a6b, smad9, smpdl3a, smu1a, snai1b, snap25a, snrnp200, snx17, snx30, sostdc1a, spi2, spock1, sptbn1, sqstm1, srsf3a, st8sia4, stag2b, stau1, stil, stx3b, suds3, supt20h, synpo, syt15, syt2a, syt4, taco1, tada3l, taok3a, tbc1d20, tbc1d8, tcf12, tcta, tecpr1b, tinagl1, tjp1a, tle2b, tmcc1b, tmem110l, tmem120aa, tmtc1, tnni1b, tomm40, tomm70, tox4a, tpbgl, tpd52l1, tpm2, tprb, tpst1l, trak1a, trim105, trim2b, trim3b, trim47, trpc3, tsfm, tsga10, ttc1, ttc36, ttc41, tusc3, ube2ka, ubl3a, ufsp2, ugt5d1, uxt, vbp1, vegfbb, vkorc1, vps37a, wasf2, wdr45b, wfikkn2b, wnt11, xpa, xpo4, ybx1, ypel2a, znf1008, znf1010, znf395b, znf704 (PMID 30906313)
- amh, dnmt1 (PMID 27120497)
- cyp19a1b (PMID 26712470)

Bisphenol A results in decreased methylation of promoter:
- abca4a, abcd3a, abcf2a, acot17, acot9.1, acot9.2, acp2, adam23a, agpat2, akap6, aldoca, alk, ambra1a, ankhd1, apaf1, armc1, arsh, asap1b, asph, atf6, atf7b, atp6v1ab, atxn7, baiap2l2a, bcor, best4, bhlhe22, bmp6, brd4, brinp2, brms1lb, btg2, btr06, c1ql4b, c1qtnf9, c8g, ca9, cab39l1, camsap2a, caprin1a, casp20, casp6b.1, cast, cd109, cd226, cdc23, cdk5rap1, cep63, cfap161, chico, chmp4c, chpfb, chst2a, clec19a, cmn, cnot4b, cntnap2a, col28a1a, col5a1, col8a1a, copa, cpa5, cpeb4b, cramp1, crispld1a, csrp1a, ctdp1, cul1b, cul2, cyb5a, dacha, dagla, dctn5, ddx39b, ddx5, ddx59, dip2bb, dipk1b, dlec1, dlg1a, dlgap1a, dlgap1b, dnajb11, dnmt3aa, dock9b, dpep2, dus1l, dyrk2, ebf1b, eef1b2, eepd1, efnb3a, eif3eb, elk3, elnb, emilin2a, emsy, eno1a, epha2a, ezh1, ezh2, fam168b, cyribb, fance, fastk, fbp1b, fev, flna, fmodb, foxa3, gadd45ab, galnt11, gars1, gbp2, gga1, ghrl, glyr1, gng3, got1, gpr12, gpr143, gpr153, grb7, greb1l, grk4, gtf2a1, gzm3.2, haus7, havcr2, hhatlb, hip1rb, hk2, hnf4a, hnf4g, hoga1, hoxb5a, ido1, ids, ifit9, igsf8, iho1, inpp5d, insrb, ipo4, iqsec1b, irgf3, itcha, itga3a, itpk1b, jpt2 (PMID 30906313)
- kcnh5a, kifap3a, klhl30, kri1, krt18a.2, ldlrap1a, letmd1, lgals3bp.1, lig1, limk1b, lrrc1, lrrcc1, lygl1, lypd6b, lztfl1, map3k3, map7d2b, mbd6, mbpa, mgst3a, miga1, mir141, mir456, mirlet7a-1, mllt10, mpp3b, mrgbp, mrpl11, mrps16, mtfr1, mydgf, myo10l1, naa20, naa50, naca, nanog, ncapd2, nucleolin, ncoa1, ncoa2, ndfip1l, ndst1b, neto1l, neurl1b, nfatc2a, nfkbiab, ngdn, nkx1-2a, nle1, nmnat2, nmrk1, nmt1a, nol4lb, nphp3, nsrp1, ntmt2, olfcg8, olfm1b, opn1mw2, or42b2, or70a12, or70a15, or70a2, or70b1, or80a8, ovca2, paqr5b, pbx3b, pcdh2a33, pcgf5a, pde8b, pdha1b, pdss1, pebp4, pgap2, phactr3a, phyhipla, pid1, pigt, plpp1a, pls1, poglut3, polr1d, polr1h, ppp1r26, ppp1r35, ppp1r3db, ppp2r5ea, ppp4r2a, prdm10, prdm14, prkcbp1l, prnpb, prrt1, prtfdc1a, ptena, ptges, ptgis, ptprh, ptprq, ptprua, ptx4, pvalb6, pwwp2a, rab11fip4b, rab7b, rasal2, rbfox1, rbm7, rdh10a, rdh12l, rdh8a, relch, retsat.2, rgs11, rgs18, rgs20, rhbdf1a, rnf175, rnf19a, rpgrip1, rpl3, rpl7, rskrb, rspo4, rxrgb, sat1b, scp2a, sdhaf3, sec22ba, sec62, sema4ba, sf3a1, sfrp5, sgcd, sgk3, sgsm3, shank1, shroom2a, six4b, skic2, skila, slc17a9b, slc25a37, slc47a2.2, slc4a10a, slc8b1, slco2b1, smad4a, smarcd3a (PMID 30906313)
- snapc1a, sned1, snx3, sox18, sp3b, spag6, ssr2, sst2, stac, sumo2b, taf10, taf1a, tbxtb, tex2, timd4, tmem126a, tmem198ab, tmem223, tmem53, tram1, treh, trim35-33, trim35-34, trpa1b, tshz1, ttc33, ttll9, uba5, ube2ia, ubr7, ubtfl, urod, ushbp1, vasnb, vcam1a, vgll3, vldlr, wasf2, wnt16, yipf5, zfand1, zfx, zfyve26, zic4, znf217, znf281a, znf410 (PMID 30906313)
- ddx4 (PMID 26712470)
- fshr (PMID 31272786)

Bisphenol A affects the methylation of intron:
- aasdh, abca2, abcg2d, abch1, abhd12, abhd18, acacb, acss2, adamts2a, adamts9, adamtsl3, adcy6a, ADCY9, add3a, afap1l1b, afdna, aff2, agap1, agap3, agbl1, aglb, agrn, agtrap, agxta, ak5, aldh1l1, aldh1l2, aldh3a2b, amot, angpt1, ank3a, ankef1a, ankrd13d, anks1b, anos1b, antxr1a, ap3d1, arpc4, arrb2b, atad2b, atp6v1h, atp9b, atrx, bahcc1b, baz1b, bcl2a, bin3, ca4c, cacna1aa, cacna1g, cacnb3a, calcr, camk1a, camkvl, camsap3, cap2, caprin2, ccdc171, ccdc22, cdc42bpab, cemip, cep192, ches1, cimap1d, clasp1a, clasp2, clcn5a, clstn2a, cnksr2b, cntn3a.1, col27a1b, col28a1a, col9a2, cped1, crebbpa, crispld2, dcbld1, dctn2, ddx51, depdc5, dipk1ab, disp1, dixdc1b, dmd, dmtn, dnajc17, dnmt3ab, dntt, dok2l, ebf1a, ehd1a, elfn1b, epha4b, ephb4a, eprs1, erbb4a, fam107b, fgfrl1a, flt4, flvcr2b, foxj3, foxp1b, frmd4ba, frs3, fto, g6pd, gabra6b, galnt14, ganabb, gfpt2, gnav1, gpat2, gphnb, gpm6bb, gpr158b, grip2a, grm5a, herc2, hnf1bb, hs6st1a, hsf2, hspa12a, igdcc4, igsf9bb, ing5a, iqce, jakmip1, kank2, katnal1, kcnc3b, kcnip3b, kiz, klf8, klhdc8a, klhl29, kmt2ba, ldlrad4a, lhfpl4a, lmo3, lrp1bb, macf1a, magi3a, map4k6, mapk1, mark2a, mast3b, mcu, med14, mgat4b, mitfa (PMID 30906313)
- mrgbp, mrpl33, msi2a, mtmr3, myo15ab, myo18aa, myo3b, nadkb, naglu, nampt2, ncf4, ndfip1l, nol4la, npas3, nr5a2, nrg1, ntrk3a, ntsr1, ogdha, oplah, opn7b, p4htmb, pam, pappa2, pappab, pax7a, pcdh1a4, pcdh1a6, pcdh1g18, pcdh1g12, pdzd8, phldb2a, phlpp2, picalma, pinx1, pkib, pknox2, pkp1b, plagl2, plppr3a, polg2, pou2f1b, ppp1r9a, ppp2r5b, prf1.9, psd2, ptpn4b, pum1, pvalb7, qrich1, rab44, rad23ab, rasgrp3, rhoj, rnf217, rpusd4, rxfp2a, sap130a, senp7b, septin9a, shmt1, shq1, slc20a2, slc25a26, slc2a11a, slc47a1, slc7a14a, slc7a8a, slc8a4a, slc9a3.1, slx4, smad9, smarcb1a, smyhc2, snapc1a, snx21, snx25, snx8b, srgap1a, stk10, supt4h1, taf3, tanc1b, tbc1d32, tbxtb, tcerg1b, tcp1, tenm1, tenm3, tgm1l3, timd4, tmem106c, trak1a, trim2b, trpc2b, tspan9a, tspan9b, ttll9, ublcp1, ubr4, utrn, vegfd, vldlr, vps8, wwc1, xpnpep1, yrk, znf385b (PMID 30906313)

Bisphenol A results in increased methylation of exon:
- aasdh, acot20, acsl2, ada, adam23a, adgrg2a, ajuba, aldh16a1, aldh1l1, aldh4a1, angptl2a, ank2a, ap2a1, apba1b, arhgap4a, arl4aa, arl6ip5a, asb1, asb10, atad2b, atg7, atp11c, atrx, auts2a, b4galnt1b, bbs1, bhlha9, bicd2b, brf1b, brox, cacna1hb, cacnb3b, cbln18, cdc42bpab, cdk20, cdon, cers5, cetn2, chadlb, clint1b, cnot1, cpeb2, cpne9, cpo, csmd2, ctnna1, cwc25, cxadr, dchs1b, disp2, dlx3b, dnah5, dnm1a, dnmbp, dock5, drc5, drd3, dscama, dysf, ednraa, ednrbb, eevs, ehbp1, ehbp1l1b, eif2s3, elp3, emc1, erbb4a, entrep2, fam234a, farp2, fasn, fat1a, fgd5a, fgf23, foxo6b, frem2a, frmpd1b, fryb, fyco1a, gabrr3a, gdpd5a, gemin5, gja11, grm5a, hcfc1b, hdac12, hdac6, hephl1a, hgsnat, hmcn1, hnrnpub, hoxc13a, hoxd13a, hsd17b12a, hsd17b7, hsf2, htatsf1, htr2ab, iqce, kansl1a, kcnc1a, kcnj1b, kcnk3b, kdm6ba, kif14, klhl36, kmt2e, knl1, krit1, lamb1b, ldhba, lin54, lrfn4a, lrrc1, lrrtm4l1, lta, ltc4s, macrod1, mad1l1, mark2b, mast3b, mecp2, megf6a, mfsd6l, mical2a, mntb, mov10b.1, mpx, mrpl58, mthfd1l, mtm1, mybpha, myo18aa, nansa, neto2b, nfrkb, niban1a, notch1a, nptx1l, nr1d4a, nsd1b, nt5c1ab, opn1lw2, opn1sw2, or42d2, or80a10, osbp2a, panx2, panx3 (PMID 30906313)
